2,2',3',4,4',5-hexachlorobiphenyl (part 13 of 17)
Mus musculus, Comparative Toxicogenomics Database, MeSH C029790

- [2,4,4'-trichlorobiphenyl co-treated with 2,5,2',5'-tetrachlorobiphenyl co-treated with 2,4,5,2',5'-pentachlorobiphenyl co-treated with 2,2',3',4,4',5-hexachlorobiphenyl co-treated with 2,4,5,2',4',5'-hexachlorobiphenyl co-treated with PCB 180] results in increased expression of PTCH2 mRNA (PMID 25510870)
- [2,4,4'-trichlorobiphenyl co-treated with 2,5,2',5'-tetrachlorobiphenyl co-treated with 2,4,5,2',5'-pentachlorobiphenyl co-treated with 2,2',3',4,4',5-hexachlorobiphenyl co-treated with 2,4,5,2',4',5'-hexachlorobiphenyl co-treated with PCB 180] results in decreased expression of PTGER3 mRNA (PMID 25510870)
- [2,4,4'-trichlorobiphenyl co-treated with 2,5,2',5'-tetrachlorobiphenyl co-treated with 2,4,5,2',5'-pentachlorobiphenyl co-treated with 2,2',3',4,4',5-hexachlorobiphenyl co-treated with 2,4,5,2',4',5'-hexachlorobiphenyl co-treated with PCB 180] results in decreased expression of PTK2B mRNA (PMID 25510870)
- [2,4,4'-trichlorobiphenyl co-treated with 2,5,2',5'-tetrachlorobiphenyl co-treated with 2,4,5,2',5'-pentachlorobiphenyl co-treated with 2,2',3',4,4',5-hexachlorobiphenyl co-treated with 2,4,5,2',4',5'-hexachlorobiphenyl co-treated with PCB 180] results in decreased expression of PTPN3 mRNA (PMID 25510870)
- [2,4,4'-trichlorobiphenyl co-treated with 2,5,2',5'-tetrachlorobiphenyl co-treated with 2,4,5,2',5'-pentachlorobiphenyl co-treated with 2,2',3',4,4',5-hexachlorobiphenyl co-treated with 2,4,5,2',4',5'-hexachlorobiphenyl co-treated with PCB 180] results in decreased expression of PTPN4 mRNA (PMID 25510870)
- [2,4,4'-trichlorobiphenyl co-treated with 2,5,2',5'-tetrachlorobiphenyl co-treated with 2,4,5,2',5'-pentachlorobiphenyl co-treated with 2,2',3',4,4',5-hexachlorobiphenyl co-treated with 2,4,5,2',4',5'-hexachlorobiphenyl co-treated with PCB 180] results in decreased expression of PTPRJ mRNA (PMID 25510870)
- [2,4,4'-trichlorobiphenyl co-treated with 2,5,2',5'-tetrachlorobiphenyl co-treated with 2,4,5,2',5'-pentachlorobiphenyl co-treated with 2,2',3',4,4',5-hexachlorobiphenyl co-treated with 2,4,5,2',4',5'-hexachlorobiphenyl co-treated with PCB 180] results in decreased expression of PTPRN2 mRNA (PMID 25510870)
- [2,4,4'-trichlorobiphenyl co-treated with 2,5,2',5'-tetrachlorobiphenyl co-treated with 2,4,5,2',5'-pentachlorobiphenyl co-treated with 2,2',3',4,4',5-hexachlorobiphenyl co-treated with 2,4,5,2',4',5'-hexachlorobiphenyl co-treated with PCB 180] results in increased expression of PTPRS mRNA (PMID 25510870)
- [2,4,4'-trichlorobiphenyl co-treated with 2,5,2',5'-tetrachlorobiphenyl co-treated with 2,4,5,2',5'-pentachlorobiphenyl co-treated with 2,2',3',4,4',5-hexachlorobiphenyl co-treated with 2,4,5,2',4',5'-hexachlorobiphenyl co-treated with PCB 180] results in decreased expression of PTPRU mRNA (PMID 25510870)
- [2,4,4'-trichlorobiphenyl co-treated with 2,5,2',5'-tetrachlorobiphenyl co-treated with 2,4,5,2',5'-pentachlorobiphenyl co-treated with 2,2',3',4,4',5-hexachlorobiphenyl co-treated with 2,4,5,2',4',5'-hexachlorobiphenyl co-treated with PCB 180] results in increased expression of PTTG1 mRNA (PMID 25510870)
- [2,4,4'-trichlorobiphenyl co-treated with 2,5,2',5'-tetrachlorobiphenyl co-treated with 2,4,5,2',5'-pentachlorobiphenyl co-treated with 2,2',3',4,4',5-hexachlorobiphenyl co-treated with 2,4,5,2',4',5'-hexachlorobiphenyl co-treated with PCB 180] results in decreased expression of PVALB mRNA (PMID 25510870)
- [2,4,4'-trichlorobiphenyl co-treated with 2,5,2',5'-tetrachlorobiphenyl co-treated with 2,4,5,2',5'-pentachlorobiphenyl co-treated with 2,2',3',4,4',5-hexachlorobiphenyl co-treated with 2,4,5,2',4',5'-hexachlorobiphenyl co-treated with PCB 180] results in decreased expression of PVR mRNA (PMID 25510870)
- [2,4,4'-trichlorobiphenyl co-treated with 2,5,2',5'-tetrachlorobiphenyl co-treated with 2,4,5,2',5'-pentachlorobiphenyl co-treated with 2,2',3',4,4',5-hexachlorobiphenyl co-treated with 2,4,5,2',4',5'-hexachlorobiphenyl co-treated with PCB 180] results in decreased expression of PXYLP1 mRNA (PMID 25510870)
- [2,4,4'-trichlorobiphenyl co-treated with 2,5,2',5'-tetrachlorobiphenyl co-treated with 2,4,5,2',5'-pentachlorobiphenyl co-treated with 2,2',3',4,4',5-hexachlorobiphenyl co-treated with 2,4,5,2',4',5'-hexachlorobiphenyl co-treated with PCB 180] results in decreased expression of QRFPR mRNA (PMID 25510870)
- [2,4,4'-trichlorobiphenyl co-treated with 2,5,2',5'-tetrachlorobiphenyl co-treated with 2,4,5,2',5'-pentachlorobiphenyl co-treated with 2,2',3',4,4',5-hexachlorobiphenyl co-treated with 2,4,5,2',4',5'-hexachlorobiphenyl co-treated with PCB 180] results in increased expression of QSER1 mRNA (PMID 25510870)
- [2,4,4'-trichlorobiphenyl co-treated with 2,5,2',5'-tetrachlorobiphenyl co-treated with 2,4,5,2',5'-pentachlorobiphenyl co-treated with 2,2',3',4,4',5-hexachlorobiphenyl co-treated with 2,4,5,2',4',5'-hexachlorobiphenyl co-treated with PCB 180] results in decreased expression of RAB4A mRNA (PMID 25510870)
- [2,4,4'-trichlorobiphenyl co-treated with 2,5,2',5'-tetrachlorobiphenyl co-treated with 2,4,5,2',5'-pentachlorobiphenyl co-treated with 2,2',3',4,4',5-hexachlorobiphenyl co-treated with 2,4,5,2',4',5'-hexachlorobiphenyl co-treated with PCB 180] results in decreased expression of RAB5B mRNA (PMID 25510870)
- [2,4,4'-trichlorobiphenyl co-treated with 2,5,2',5'-tetrachlorobiphenyl co-treated with 2,4,5,2',5'-pentachlorobiphenyl co-treated with 2,2',3',4,4',5-hexachlorobiphenyl co-treated with 2,4,5,2',4',5'-hexachlorobiphenyl co-treated with PCB 180] results in increased expression of RACGAP1 mRNA (PMID 25510870)
- [2,4,4'-trichlorobiphenyl co-treated with 2,5,2',5'-tetrachlorobiphenyl co-treated with 2,4,5,2',5'-pentachlorobiphenyl co-treated with 2,2',3',4,4',5-hexachlorobiphenyl co-treated with 2,4,5,2',4',5'-hexachlorobiphenyl co-treated with PCB 180] results in decreased expression of RAD21L mRNA (PMID 25510870)
- [2,4,4'-trichlorobiphenyl co-treated with 2,5,2',5'-tetrachlorobiphenyl co-treated with 2,4,5,2',5'-pentachlorobiphenyl co-treated with 2,2',3',4,4',5-hexachlorobiphenyl co-treated with 2,4,5,2',4',5'-hexachlorobiphenyl co-treated with PCB 180] results in increased expression of RAD51 mRNA (PMID 25510870)
- [2,4,4'-trichlorobiphenyl co-treated with 2,5,2',5'-tetrachlorobiphenyl co-treated with 2,4,5,2',5'-pentachlorobiphenyl co-treated with 2,2',3',4,4',5-hexachlorobiphenyl co-treated with 2,4,5,2',4',5'-hexachlorobiphenyl co-treated with PCB 180] results in increased expression of RAD51AP1 mRNA (PMID 25510870)
- [2,4,4'-trichlorobiphenyl co-treated with 2,5,2',5'-tetrachlorobiphenyl co-treated with 2,4,5,2',5'-pentachlorobiphenyl co-treated with 2,2',3',4,4',5-hexachlorobiphenyl co-treated with 2,4,5,2',4',5'-hexachlorobiphenyl co-treated with PCB 180] results in increased expression of RAD54B mRNA (PMID 25510870)
- [2,4,4'-trichlorobiphenyl co-treated with 2,5,2',5'-tetrachlorobiphenyl co-treated with 2,4,5,2',5'-pentachlorobiphenyl co-treated with 2,2',3',4,4',5-hexachlorobiphenyl co-treated with 2,4,5,2',4',5'-hexachlorobiphenyl co-treated with PCB 180] results in increased expression of RAG1 mRNA (PMID 25510870)
- [2,4,4'-trichlorobiphenyl co-treated with 2,5,2',5'-tetrachlorobiphenyl co-treated with 2,4,5,2',5'-pentachlorobiphenyl co-treated with 2,2',3',4,4',5-hexachlorobiphenyl co-treated with 2,4,5,2',4',5'-hexachlorobiphenyl co-treated with PCB 180] results in increased expression of RAI1 mRNA (PMID 25510870)
- [2,4,4'-trichlorobiphenyl co-treated with 2,5,2',5'-tetrachlorobiphenyl co-treated with 2,4,5,2',5'-pentachlorobiphenyl co-treated with 2,2',3',4,4',5-hexachlorobiphenyl co-treated with 2,4,5,2',4',5'-hexachlorobiphenyl co-treated with PCB 180] results in increased expression of RALGAPA2 mRNA (PMID 25510870)
- [2,4,4'-trichlorobiphenyl co-treated with 2,5,2',5'-tetrachlorobiphenyl co-treated with 2,4,5,2',5'-pentachlorobiphenyl co-treated with 2,2',3',4,4',5-hexachlorobiphenyl co-treated with 2,4,5,2',4',5'-hexachlorobiphenyl co-treated with PCB 180] results in decreased expression of RALYL mRNA (PMID 25510870)
- [2,4,4'-trichlorobiphenyl co-treated with 2,5,2',5'-tetrachlorobiphenyl co-treated with 2,4,5,2',5'-pentachlorobiphenyl co-treated with 2,2',3',4,4',5-hexachlorobiphenyl co-treated with 2,4,5,2',4',5'-hexachlorobiphenyl co-treated with PCB 180] results in decreased expression of RAP2C mRNA (PMID 25510870)
- [2,4,4'-trichlorobiphenyl co-treated with 2,5,2',5'-tetrachlorobiphenyl co-treated with 2,4,5,2',5'-pentachlorobiphenyl co-treated with 2,2',3',4,4',5-hexachlorobiphenyl co-treated with 2,4,5,2',4',5'-hexachlorobiphenyl co-treated with PCB 180] results in increased expression of RAPH1 mRNA (PMID 25510870)
- [2,4,4'-trichlorobiphenyl co-treated with 2,5,2',5'-tetrachlorobiphenyl co-treated with 2,4,5,2',5'-pentachlorobiphenyl co-treated with 2,2',3',4,4',5-hexachlorobiphenyl co-treated with 2,4,5,2',4',5'-hexachlorobiphenyl co-treated with PCB 180] results in increased expression of RASGRP1 mRNA (PMID 25510870)
- [2,4,4'-trichlorobiphenyl co-treated with 2,5,2',5'-tetrachlorobiphenyl co-treated with 2,4,5,2',5'-pentachlorobiphenyl co-treated with 2,2',3',4,4',5-hexachlorobiphenyl co-treated with 2,4,5,2',4',5'-hexachlorobiphenyl co-treated with PCB 180] results in decreased expression of RASGRP4 mRNA (PMID 25510870)
- [2,4,4'-trichlorobiphenyl co-treated with 2,5,2',5'-tetrachlorobiphenyl co-treated with 2,4,5,2',5'-pentachlorobiphenyl co-treated with 2,2',3',4,4',5-hexachlorobiphenyl co-treated with 2,4,5,2',4',5'-hexachlorobiphenyl co-treated with PCB 180] results in increased expression of RASSF3 mRNA (PMID 25510870)
- [2,4,4'-trichlorobiphenyl co-treated with 2,5,2',5'-tetrachlorobiphenyl co-treated with 2,4,5,2',5'-pentachlorobiphenyl co-treated with 2,2',3',4,4',5-hexachlorobiphenyl co-treated with 2,4,5,2',4',5'-hexachlorobiphenyl co-treated with PCB 180] results in increased expression of RASSF4 mRNA (PMID 25510870)
- [2,4,4'-trichlorobiphenyl co-treated with 2,5,2',5'-tetrachlorobiphenyl co-treated with 2,4,5,2',5'-pentachlorobiphenyl co-treated with 2,2',3',4,4',5-hexachlorobiphenyl co-treated with 2,4,5,2',4',5'-hexachlorobiphenyl co-treated with PCB 180] results in increased expression of RBL1 mRNA (PMID 25510870)
- [2,4,4'-trichlorobiphenyl co-treated with 2,5,2',5'-tetrachlorobiphenyl co-treated with 2,4,5,2',5'-pentachlorobiphenyl co-treated with 2,2',3',4,4',5-hexachlorobiphenyl co-treated with 2,4,5,2',4',5'-hexachlorobiphenyl co-treated with PCB 180] results in increased expression of RBM12B2 mRNA (PMID 25510870)
- [2,4,4'-trichlorobiphenyl co-treated with 2,5,2',5'-tetrachlorobiphenyl co-treated with 2,4,5,2',5'-pentachlorobiphenyl co-treated with 2,2',3',4,4',5-hexachlorobiphenyl co-treated with 2,4,5,2',4',5'-hexachlorobiphenyl co-treated with PCB 180] results in increased expression of RBM33 mRNA (PMID 25510870)
- [2,4,4'-trichlorobiphenyl co-treated with 2,5,2',5'-tetrachlorobiphenyl co-treated with 2,4,5,2',5'-pentachlorobiphenyl co-treated with 2,2',3',4,4',5-hexachlorobiphenyl co-treated with 2,4,5,2',4',5'-hexachlorobiphenyl co-treated with PCB 180] results in decreased expression of RBM41 mRNA (PMID 25510870)
- [2,4,4'-trichlorobiphenyl co-treated with 2,5,2',5'-tetrachlorobiphenyl co-treated with 2,4,5,2',5'-pentachlorobiphenyl co-treated with 2,2',3',4,4',5-hexachlorobiphenyl co-treated with 2,4,5,2',4',5'-hexachlorobiphenyl co-treated with PCB 180] results in increased expression of RBM4B mRNA (PMID 25510870)
- [2,4,4'-trichlorobiphenyl co-treated with 2,5,2',5'-tetrachlorobiphenyl co-treated with 2,4,5,2',5'-pentachlorobiphenyl co-treated with 2,2',3',4,4',5-hexachlorobiphenyl co-treated with 2,4,5,2',4',5'-hexachlorobiphenyl co-treated with PCB 180] results in increased expression of RBMS1 mRNA (PMID 25510870)
- [2,4,4'-trichlorobiphenyl co-treated with 2,5,2',5'-tetrachlorobiphenyl co-treated with 2,4,5,2',5'-pentachlorobiphenyl co-treated with 2,2',3',4,4',5-hexachlorobiphenyl co-treated with 2,4,5,2',4',5'-hexachlorobiphenyl co-treated with PCB 180] results in increased expression of RBMX mRNA (PMID 25510870)
- [2,4,4'-trichlorobiphenyl co-treated with 2,5,2',5'-tetrachlorobiphenyl co-treated with 2,4,5,2',5'-pentachlorobiphenyl co-treated with 2,2',3',4,4',5-hexachlorobiphenyl co-treated with 2,4,5,2',4',5'-hexachlorobiphenyl co-treated with PCB 180] results in decreased expression of RBP7 mRNA (PMID 25510870)
- [2,4,4'-trichlorobiphenyl co-treated with 2,5,2',5'-tetrachlorobiphenyl co-treated with 2,4,5,2',5'-pentachlorobiphenyl co-treated with 2,2',3',4,4',5-hexachlorobiphenyl co-treated with 2,4,5,2',4',5'-hexachlorobiphenyl co-treated with PCB 180] results in increased expression of RCOR2 mRNA (PMID 25510870)
- [2,4,4'-trichlorobiphenyl co-treated with 2,5,2',5'-tetrachlorobiphenyl co-treated with 2,4,5,2',5'-pentachlorobiphenyl co-treated with 2,2',3',4,4',5-hexachlorobiphenyl co-treated with 2,4,5,2',4',5'-hexachlorobiphenyl co-treated with PCB 180] results in increased expression of RCOR3 mRNA (PMID 25510870)
- [2,4,4'-trichlorobiphenyl co-treated with 2,5,2',5'-tetrachlorobiphenyl co-treated with 2,4,5,2',5'-pentachlorobiphenyl co-treated with 2,2',3',4,4',5-hexachlorobiphenyl co-treated with 2,4,5,2',4',5'-hexachlorobiphenyl co-treated with PCB 180] results in increased expression of RECQL4 mRNA (PMID 25510870)
- [2,4,4'-trichlorobiphenyl co-treated with 2,5,2',5'-tetrachlorobiphenyl co-treated with 2,4,5,2',5'-pentachlorobiphenyl co-treated with 2,2',3',4,4',5-hexachlorobiphenyl co-treated with 2,4,5,2',4',5'-hexachlorobiphenyl co-treated with PCB 180] results in decreased expression of REG1 mRNA (PMID 25510870)
- [2,4,4'-trichlorobiphenyl co-treated with 2,5,2',5'-tetrachlorobiphenyl co-treated with 2,4,5,2',5'-pentachlorobiphenyl co-treated with 2,2',3',4,4',5-hexachlorobiphenyl co-treated with 2,4,5,2',4',5'-hexachlorobiphenyl co-treated with PCB 180] results in decreased expression of RELB mRNA (PMID 25510870)
- [2,4,4'-trichlorobiphenyl co-treated with 2,5,2',5'-tetrachlorobiphenyl co-treated with 2,4,5,2',5'-pentachlorobiphenyl co-treated with 2,2',3',4,4',5-hexachlorobiphenyl co-treated with 2,4,5,2',4',5'-hexachlorobiphenyl co-treated with PCB 180] results in decreased expression of RELL2 mRNA (PMID 25510870)
- [2,4,4'-trichlorobiphenyl co-treated with 2,5,2',5'-tetrachlorobiphenyl co-treated with 2,4,5,2',5'-pentachlorobiphenyl co-treated with 2,2',3',4,4',5-hexachlorobiphenyl co-treated with 2,4,5,2',4',5'-hexachlorobiphenyl co-treated with PCB 180] results in decreased expression of RERE mRNA (PMID 25510870)
- [2,4,4'-trichlorobiphenyl co-treated with 2,5,2',5'-tetrachlorobiphenyl co-treated with 2,4,5,2',5'-pentachlorobiphenyl co-treated with 2,2',3',4,4',5-hexachlorobiphenyl co-treated with 2,4,5,2',4',5'-hexachlorobiphenyl co-treated with PCB 180] results in increased expression of RET mRNA (PMID 25510870)
- [2,4,4'-trichlorobiphenyl co-treated with 2,5,2',5'-tetrachlorobiphenyl co-treated with 2,4,5,2',5'-pentachlorobiphenyl co-treated with 2,2',3',4,4',5-hexachlorobiphenyl co-treated with 2,4,5,2',4',5'-hexachlorobiphenyl co-treated with PCB 180] results in increased expression of RETNLA mRNA (PMID 25510870)
- [2,4,4'-trichlorobiphenyl co-treated with 2,5,2',5'-tetrachlorobiphenyl co-treated with 2,4,5,2',5'-pentachlorobiphenyl co-treated with 2,2',3',4,4',5-hexachlorobiphenyl co-treated with 2,4,5,2',4',5'-hexachlorobiphenyl co-treated with PCB 180] results in decreased expression of RETNLB mRNA (PMID 25510870)
- [2,4,4'-trichlorobiphenyl co-treated with 2,5,2',5'-tetrachlorobiphenyl co-treated with 2,4,5,2',5'-pentachlorobiphenyl co-treated with 2,2',3',4,4',5-hexachlorobiphenyl co-treated with 2,4,5,2',4',5'-hexachlorobiphenyl co-treated with PCB 180] results in increased expression of RETNLG mRNA (PMID 25510870)
- [2,4,4'-trichlorobiphenyl co-treated with 2,5,2',5'-tetrachlorobiphenyl co-treated with 2,4,5,2',5'-pentachlorobiphenyl co-treated with 2,2',3',4,4',5-hexachlorobiphenyl co-treated with 2,4,5,2',4',5'-hexachlorobiphenyl co-treated with PCB 180] results in increased expression of RFC3 mRNA (PMID 25510870)
- [2,4,4'-trichlorobiphenyl co-treated with 2,5,2',5'-tetrachlorobiphenyl co-treated with 2,4,5,2',5'-pentachlorobiphenyl co-treated with 2,2',3',4,4',5-hexachlorobiphenyl co-treated with 2,4,5,2',4',5'-hexachlorobiphenyl co-treated with PCB 180] results in decreased expression of RFFL mRNA (PMID 25510870)
- [2,4,4'-trichlorobiphenyl co-treated with 2,5,2',5'-tetrachlorobiphenyl co-treated with 2,4,5,2',5'-pentachlorobiphenyl co-treated with 2,2',3',4,4',5-hexachlorobiphenyl co-treated with 2,4,5,2',4',5'-hexachlorobiphenyl co-treated with PCB 180] results in increased expression of RFWD3 mRNA (PMID 25510870)
- [2,4,4'-trichlorobiphenyl co-treated with 2,5,2',5'-tetrachlorobiphenyl co-treated with 2,4,5,2',5'-pentachlorobiphenyl co-treated with 2,2',3',4,4',5-hexachlorobiphenyl co-treated with 2,4,5,2',4',5'-hexachlorobiphenyl co-treated with PCB 180] results in increased expression of RFX5 mRNA (PMID 25510870)
- [2,4,4'-trichlorobiphenyl co-treated with 2,5,2',5'-tetrachlorobiphenyl co-treated with 2,4,5,2',5'-pentachlorobiphenyl co-treated with 2,2',3',4,4',5-hexachlorobiphenyl co-treated with 2,4,5,2',4',5'-hexachlorobiphenyl co-treated with PCB 180] results in increased expression of RGS13 mRNA (PMID 25510870)
- [2,4,4'-trichlorobiphenyl co-treated with 2,5,2',5'-tetrachlorobiphenyl co-treated with 2,4,5,2',5'-pentachlorobiphenyl co-treated with 2,2',3',4,4',5-hexachlorobiphenyl co-treated with 2,4,5,2',4',5'-hexachlorobiphenyl co-treated with PCB 180] results in decreased expression of RGS7BP mRNA (PMID 25510870)
- [2,4,4'-trichlorobiphenyl co-treated with 2,5,2',5'-tetrachlorobiphenyl co-treated with 2,4,5,2',5'-pentachlorobiphenyl co-treated with 2,2',3',4,4',5-hexachlorobiphenyl co-treated with 2,4,5,2',4',5'-hexachlorobiphenyl co-treated with PCB 180] results in decreased expression of RGS8 mRNA (PMID 25510870)
- [2,4,4'-trichlorobiphenyl co-treated with 2,5,2',5'-tetrachlorobiphenyl co-treated with 2,4,5,2',5'-pentachlorobiphenyl co-treated with 2,2',3',4,4',5-hexachlorobiphenyl co-treated with 2,4,5,2',4',5'-hexachlorobiphenyl co-treated with PCB 180] results in decreased expression of RGS9 mRNA (PMID 25510870)
- [2,4,4'-trichlorobiphenyl co-treated with 2,5,2',5'-tetrachlorobiphenyl co-treated with 2,4,5,2',5'-pentachlorobiphenyl co-treated with 2,2',3',4,4',5-hexachlorobiphenyl co-treated with 2,4,5,2',4',5'-hexachlorobiphenyl co-treated with PCB 180] results in increased expression of RHOX2C mRNA (PMID 25510870)
- [2,4,4'-trichlorobiphenyl co-treated with 2,5,2',5'-tetrachlorobiphenyl co-treated with 2,4,5,2',5'-pentachlorobiphenyl co-treated with 2,2',3',4,4',5-hexachlorobiphenyl co-treated with 2,4,5,2',4',5'-hexachlorobiphenyl co-treated with PCB 180] results in decreased expression of RHOX3E mRNA (PMID 25510870)
- [2,4,4'-trichlorobiphenyl co-treated with 2,5,2',5'-tetrachlorobiphenyl co-treated with 2,4,5,2',5'-pentachlorobiphenyl co-treated with 2,2',3',4,4',5-hexachlorobiphenyl co-treated with 2,4,5,2',4',5'-hexachlorobiphenyl co-treated with PCB 180] results in decreased expression of RIMS1 mRNA (PMID 25510870)
- 2,2',3',4,4',5-hexachlorobiphenyl inhibits the reaction [TNF protein results in increased degradation of RIPK1 protein] (PMID 29704545)
- [2,4,4'-trichlorobiphenyl co-treated with 2,5,2',5'-tetrachlorobiphenyl co-treated with 2,4,5,2',5'-pentachlorobiphenyl co-treated with 2,2',3',4,4',5-hexachlorobiphenyl co-treated with 2,4,5,2',4',5'-hexachlorobiphenyl co-treated with PCB 180] results in decreased expression of RIPK4 mRNA (PMID 25510870)
- [2,4,4'-trichlorobiphenyl co-treated with 2,5,2',5'-tetrachlorobiphenyl co-treated with 2,4,5,2',5'-pentachlorobiphenyl co-treated with 2,2',3',4,4',5-hexachlorobiphenyl co-treated with 2,4,5,2',4',5'-hexachlorobiphenyl co-treated with PCB 180] results in decreased expression of RIT2 mRNA (PMID 25510870)
- [2,4,4'-trichlorobiphenyl co-treated with 2,5,2',5'-tetrachlorobiphenyl co-treated with 2,4,5,2',5'-pentachlorobiphenyl co-treated with 2,2',3',4,4',5-hexachlorobiphenyl co-treated with 2,4,5,2',4',5'-hexachlorobiphenyl co-treated with PCB 180] results in decreased expression of RMRP mRNA (PMID 25510870)
- [2,4,4'-trichlorobiphenyl co-treated with 2,5,2',5'-tetrachlorobiphenyl co-treated with 2,4,5,2',5'-pentachlorobiphenyl co-treated with 2,2',3',4,4',5-hexachlorobiphenyl co-treated with 2,4,5,2',4',5'-hexachlorobiphenyl co-treated with PCB 180] results in decreased expression of RNF112 mRNA (PMID 25510870)
- [2,4,4'-trichlorobiphenyl co-treated with 2,5,2',5'-tetrachlorobiphenyl co-treated with 2,4,5,2',5'-pentachlorobiphenyl co-treated with 2,2',3',4,4',5-hexachlorobiphenyl co-treated with 2,4,5,2',4',5'-hexachlorobiphenyl co-treated with PCB 180] results in decreased expression of RNF141 mRNA (PMID 25510870)
- [2,4,4'-trichlorobiphenyl co-treated with 2,5,2',5'-tetrachlorobiphenyl co-treated with 2,4,5,2',5'-pentachlorobiphenyl co-treated with 2,2',3',4,4',5-hexachlorobiphenyl co-treated with 2,4,5,2',4',5'-hexachlorobiphenyl co-treated with PCB 180] results in increased expression of RNF43 mRNA (PMID 25510870)
- [2,4,4'-trichlorobiphenyl co-treated with 2,5,2',5'-tetrachlorobiphenyl co-treated with 2,4,5,2',5'-pentachlorobiphenyl co-treated with 2,2',3',4,4',5-hexachlorobiphenyl co-treated with 2,4,5,2',4',5'-hexachlorobiphenyl co-treated with PCB 180] results in decreased expression of RNU1B6 mRNA (PMID 25510870)
- [2,4,4'-trichlorobiphenyl co-treated with 2,5,2',5'-tetrachlorobiphenyl co-treated with 2,4,5,2',5'-pentachlorobiphenyl co-treated with 2,2',3',4,4',5-hexachlorobiphenyl co-treated with 2,4,5,2',4',5'-hexachlorobiphenyl co-treated with PCB 180] results in increased expression of ROBO2 mRNA (PMID 25510870)
- [2,4,4'-trichlorobiphenyl co-treated with 2,5,2',5'-tetrachlorobiphenyl co-treated with 2,4,5,2',5'-pentachlorobiphenyl co-treated with 2,2',3',4,4',5-hexachlorobiphenyl co-treated with 2,4,5,2',4',5'-hexachlorobiphenyl co-treated with PCB 180] results in increased expression of ROBO4 mRNA (PMID 25510870)
- [2,4,4'-trichlorobiphenyl co-treated with 2,5,2',5'-tetrachlorobiphenyl co-treated with 2,4,5,2',5'-pentachlorobiphenyl co-treated with 2,2',3',4,4',5-hexachlorobiphenyl co-treated with 2,4,5,2',4',5'-hexachlorobiphenyl co-treated with PCB 180] results in decreased expression of RORA mRNA (PMID 25510870)
- [2,4,4'-trichlorobiphenyl co-treated with 2,5,2',5'-tetrachlorobiphenyl co-treated with 2,4,5,2',5'-pentachlorobiphenyl co-treated with 2,2',3',4,4',5-hexachlorobiphenyl co-treated with 2,4,5,2',4',5'-hexachlorobiphenyl co-treated with PCB 180] results in decreased expression of RP1L1 mRNA (PMID 25510870)
- [2,4,4'-trichlorobiphenyl co-treated with 2,5,2',5'-tetrachlorobiphenyl co-treated with 2,4,5,2',5'-pentachlorobiphenyl co-treated with 2,2',3',4,4',5-hexachlorobiphenyl co-treated with 2,4,5,2',4',5'-hexachlorobiphenyl co-treated with PCB 180] results in increased expression of RPGRIP1 mRNA (PMID 25510870)
- [2,4,4'-trichlorobiphenyl co-treated with 2,5,2',5'-tetrachlorobiphenyl co-treated with 2,4,5,2',5'-pentachlorobiphenyl co-treated with 2,2',3',4,4',5-hexachlorobiphenyl co-treated with 2,4,5,2',4',5'-hexachlorobiphenyl co-treated with PCB 180] results in decreased expression of RPL37A mRNA (PMID 25510870)
- [2,4,4'-trichlorobiphenyl co-treated with 2,5,2',5'-tetrachlorobiphenyl co-treated with 2,4,5,2',5'-pentachlorobiphenyl co-treated with 2,2',3',4,4',5-hexachlorobiphenyl co-treated with 2,4,5,2',4',5'-hexachlorobiphenyl co-treated with PCB 180] results in decreased expression of RPL41 mRNA (PMID 25510870)
- [2,4,4'-trichlorobiphenyl co-treated with 2,5,2',5'-tetrachlorobiphenyl co-treated with 2,4,5,2',5'-pentachlorobiphenyl co-treated with 2,2',3',4,4',5-hexachlorobiphenyl co-treated with 2,4,5,2',4',5'-hexachlorobiphenyl co-treated with PCB 180] results in decreased expression of RPLP1 mRNA (PMID 25510870)
- [2,4,4'-trichlorobiphenyl co-treated with 2,5,2',5'-tetrachlorobiphenyl co-treated with 2,4,5,2',5'-pentachlorobiphenyl co-treated with 2,2',3',4,4',5-hexachlorobiphenyl co-treated with 2,4,5,2',4',5'-hexachlorobiphenyl co-treated with PCB 180] results in decreased expression of RPRD1B mRNA (PMID 25510870)
- [2,4,4'-trichlorobiphenyl co-treated with 2,5,2',5'-tetrachlorobiphenyl co-treated with 2,4,5,2',5'-pentachlorobiphenyl co-treated with 2,2',3',4,4',5-hexachlorobiphenyl co-treated with 2,4,5,2',4',5'-hexachlorobiphenyl co-treated with PCB 180] results in decreased expression of RPS16 mRNA (PMID 25510870)
- [2,4,4'-trichlorobiphenyl co-treated with 2,5,2',5'-tetrachlorobiphenyl co-treated with 2,4,5,2',5'-pentachlorobiphenyl co-treated with 2,2',3',4,4',5-hexachlorobiphenyl co-treated with 2,4,5,2',4',5'-hexachlorobiphenyl co-treated with PCB 180] results in increased expression of RPS6KA3 mRNA (PMID 25510870)
- [2,4,4'-trichlorobiphenyl co-treated with 2,5,2',5'-tetrachlorobiphenyl co-treated with 2,4,5,2',5'-pentachlorobiphenyl co-treated with 2,2',3',4,4',5-hexachlorobiphenyl co-treated with 2,4,5,2',4',5'-hexachlorobiphenyl co-treated with PCB 180] results in decreased expression of RPS6KC1 mRNA (PMID 25510870)
- [2,4,4'-trichlorobiphenyl co-treated with 2,5,2',5'-tetrachlorobiphenyl co-treated with 2,4,5,2',5'-pentachlorobiphenyl co-treated with 2,2',3',4,4',5-hexachlorobiphenyl co-treated with 2,4,5,2',4',5'-hexachlorobiphenyl co-treated with PCB 180] results in increased expression of RRM1 mRNA (PMID 25510870)
- [2,4,4'-trichlorobiphenyl co-treated with 2,5,2',5'-tetrachlorobiphenyl co-treated with 2,4,5,2',5'-pentachlorobiphenyl co-treated with 2,2',3',4,4',5-hexachlorobiphenyl co-treated with 2,4,5,2',4',5'-hexachlorobiphenyl co-treated with PCB 180] results in increased expression of RRM2 mRNA (PMID 25510870)
- [2,4,4'-trichlorobiphenyl co-treated with 2,5,2',5'-tetrachlorobiphenyl co-treated with 2,4,5,2',5'-pentachlorobiphenyl co-treated with 2,2',3',4,4',5-hexachlorobiphenyl co-treated with 2,4,5,2',4',5'-hexachlorobiphenyl co-treated with PCB 180] results in decreased expression of RSAD1 mRNA (PMID 25510870)
- [2,4,4'-trichlorobiphenyl co-treated with 2,5,2',5'-tetrachlorobiphenyl co-treated with 2,4,5,2',5'-pentachlorobiphenyl co-treated with 2,2',3',4,4',5-hexachlorobiphenyl co-treated with 2,4,5,2',4',5'-hexachlorobiphenyl co-treated with PCB 180] results in decreased expression of RSLCAN18 mRNA (PMID 25510870)
- [2,4,4'-trichlorobiphenyl co-treated with 2,5,2',5'-tetrachlorobiphenyl co-treated with 2,4,5,2',5'-pentachlorobiphenyl co-treated with 2,2',3',4,4',5-hexachlorobiphenyl co-treated with 2,4,5,2',4',5'-hexachlorobiphenyl co-treated with PCB 180] results in decreased expression of RSPH9 mRNA (PMID 25510870)
- [2,4,4'-trichlorobiphenyl co-treated with 2,5,2',5'-tetrachlorobiphenyl co-treated with 2,4,5,2',5'-pentachlorobiphenyl co-treated with 2,2',3',4,4',5-hexachlorobiphenyl co-treated with 2,4,5,2',4',5'-hexachlorobiphenyl co-treated with PCB 180] results in increased expression of RSRC2 mRNA (PMID 25510870)
- [2,4,4'-trichlorobiphenyl co-treated with 2,5,2',5'-tetrachlorobiphenyl co-treated with 2,4,5,2',5'-pentachlorobiphenyl co-treated with 2,2',3',4,4',5-hexachlorobiphenyl co-treated with 2,4,5,2',4',5'-hexachlorobiphenyl co-treated with PCB 180] results in decreased expression of RTP2 mRNA (PMID 25510870)
- [2,4,4'-trichlorobiphenyl co-treated with 2,5,2',5'-tetrachlorobiphenyl co-treated with 2,4,5,2',5'-pentachlorobiphenyl co-treated with 2,2',3',4,4',5-hexachlorobiphenyl co-treated with 2,4,5,2',4',5'-hexachlorobiphenyl co-treated with PCB 180] results in increased expression of RUFY2 mRNA (PMID 25510870)
- [2,4,4'-trichlorobiphenyl co-treated with 2,5,2',5'-tetrachlorobiphenyl co-treated with 2,4,5,2',5'-pentachlorobiphenyl co-treated with 2,2',3',4,4',5-hexachlorobiphenyl co-treated with 2,4,5,2',4',5'-hexachlorobiphenyl co-treated with PCB 180] results in decreased expression of RUFY4 mRNA (PMID 25510870)
- [2,4,4'-trichlorobiphenyl co-treated with 2,5,2',5'-tetrachlorobiphenyl co-treated with 2,4,5,2',5'-pentachlorobiphenyl co-treated with 2,2',3',4,4',5-hexachlorobiphenyl co-treated with 2,4,5,2',4',5'-hexachlorobiphenyl co-treated with PCB 180] results in decreased expression of RUNX2 mRNA (PMID 25510870)
- [2,4,4'-trichlorobiphenyl co-treated with 2,5,2',5'-tetrachlorobiphenyl co-treated with 2,4,5,2',5'-pentachlorobiphenyl co-treated with 2,2',3',4,4',5-hexachlorobiphenyl co-treated with 2,4,5,2',4',5'-hexachlorobiphenyl co-treated with PCB 180] results in decreased expression of S100A11 mRNA (PMID 25510870)
- [2,4,4'-trichlorobiphenyl co-treated with 2,5,2',5'-tetrachlorobiphenyl co-treated with 2,4,5,2',5'-pentachlorobiphenyl co-treated with 2,2',3',4,4',5-hexachlorobiphenyl co-treated with 2,4,5,2',4',5'-hexachlorobiphenyl co-treated with PCB 180] results in decreased expression of S100PBP mRNA (PMID 25510870)
- [2,4,4'-trichlorobiphenyl co-treated with 2,5,2',5'-tetrachlorobiphenyl co-treated with 2,4,5,2',5'-pentachlorobiphenyl co-treated with 2,2',3',4,4',5-hexachlorobiphenyl co-treated with 2,4,5,2',4',5'-hexachlorobiphenyl co-treated with PCB 180] results in decreased expression of SAA2 mRNA (PMID 25510870)
